Hypothesized mechanisms underlying Meth- and neuroHIV-induced disruption of astrocyte activity and [K+]e homeostasis in the mPFC
Methamphetamine and neuroHIV suppress astrocytic potassium channel function in the medial prefrontal cortex via different mechanisms. Lihua Chen, et al. Front Pharmacol. 2025 Nov 24;16(NA). PMC12682867, F8

The hypothesized mechanisms underlying Meth- and neuroHIV-induced disruption of astrocyte activity and [K+]e homeostasis in the mPFC. Cortical astrocytes play a critical role in supporting normal neuron function by regulating and maintaining extracellular K+ homeostasis ([K+]e) in the brain. Repeated exposure to Meth in vivo, with or without withdrawal, suppresses the dynamic function of mPFC astrocytes in regulating/maintaining [K+]e homeostasis by disturbing K+ efflux/influx through dysfunctional Kv, K2P, and Kir channels and their alike. Meth is an effective inhibitor for catecholamine transporters and a potent agonist for TAAR1 expressed in cortical astrocytes. Thus, it not only blocks reuptake of dopamine, serotonin, and norepinephrine, but also activates the TAAR1/Gs/cAMP/PKA signaling, as well as the TAAR1/Gi/o/cAMP/PKA and Gq/PLC/PKC signaling pathways. These effects of Meth promote PKA, PKC, and PLC-induced phosphorylation of Kv, K2P and Kir channels, respectively, diminishing their activity in regulating astrocytic K+ influx/efflux (a.k.a. K+ spatial buffering) and consequently disturbing [K+]e homeostasis. Interestingly, cortical astrocytes also express Kir4.1 channels (and their alike), which mediate K+ influx and efflux in a bidirectional way. This unique effect of Kir4.1/Kir4.1-like channels is also suppressed by Meth. On the other hand, astrocytic K+ channel activity is also diminished in the context of neuroHIV, inducing similar [K+]e dyshomeostasis in the mPFC. Meanwhile, astrocytic [K+]e dyshomeostasis substantially interrupts reuptake of extracellular glutamate levels ([glut]e), thereby disturbing [glut]e, and vice versa. The astrocyte dysfunction-induced [K+]e and [glut]e dyshomeostasis significantly alters the membrane excitability of surrounding cortical pyramidal neurons, inducing hypoactivity and hyperactivity of them, depending on a decrease and increase in [K+]e/[glut]e levels, respectively. Under these conditions, abnormally increased [K+]e inhibits glutamate reuptake, while aberrantly elevated [glut]e also suppresses K+ cannel activity. Collectively, these results demonstrate that daily repeated Meth administrations persistently suppress the functional activity of mPFC astrocytes in regulating [K+]e (and [glut]e) homeostasis in the brain, and this effect is exacerbated in the context of neuroHIV, and vice versa. They also suggest that the impact of Meth is mediated by TAAR1/G protein-coupled signaling pathway, while neuroHIV-induced astrocytic K+ channel dysfunction is mediated jointly by TAAR1-and CCR5/CXCR4-mediated signaling pathways

Possible Homo sapiens genes, matched automatically to the figure's text: TAAR1, CCR5, GC, CXCR4
